ciliogenesis enabled by nudcd2 and cp110 (D.rerio
GO-CAM causal activity model. Organism: Danio rerio.

Activities:
1. activity of nudcd2 [mutant phenotype: PMID 34480124]
   is causally upstream of or within cilium assembly [mutant phenotype: PMID 34480124]

2. activity of nudcd2 [mutant phenotype: PMID 34480124]
   is causally upstream of or within determination of left/right symmetry [mutant phenotype: PMID 34480124]

3. activity of nudcd2 [genetic interaction: PMID 34480124]
   is causally upstream of or within cilium organization [genetic interaction: PMID 34480124]

4. activity of cp110 [genetic interaction: PMID 34480124]
   is causally upstream of or within cilium assembly [genetic interaction: PMID 34480124]

Gene products: cp110, nudcd2